Data on one enzyme class from the literature (BRENDA) (part 5 of 5)
Reaction: S-adenosyl-L-methionine + protein C-terminal S-farnesyl-L-cysteine = S-adenosyl-L-homocysteine + protein C-terminal S-farnesyl-L-cysteine methyl ester

Do, M.T.; Chai, T.F.; Casey, P.J.; Wang, M. Isoprenylcysteine carboxylmethyltransferase function is essential for RAB4A-mediated integrin beta3 recycling, cell migration and cancer metastasis (2017), Oncogene, 36, 5757-5767 .
Organisms: Homo sapiens
Inhibitors (-): cysmethynil
Source tissue: MCF-7 cell; MDA-MB-231 cell
Application: medicine (inhibition of ICMT significantly reduces cell migration in vitro and cancer invasion and metastasis in vivo. The role of ICMT is mediated by regulator RAB4A. ICMT catalyzed carboxylmethylation is critical for RAB4A activation and interaction with effectors, its localization to endosomes and recycling vesicles, and hence important for RAB4A-dependent integrin beta3 recycling to plasma membrane)

Enzyme: EC 2.1.1.100: protein-S-isoprenylcysteine O-methyltransferase.
Do 2017, Protein: ICMT (O60725)